Vars: innate immunity interactions
Curated in InnateDB. Organism: Mus musculus.

- Eed physically associates with Vars (physical association). coimmunoprecipitation, stem cell, embryo, PMID 24457600